A KEGG ortholog group

Functional classification:
KEGG Orthology (KO) > Brite Hierarchies > Protein families: genetic information processing > Transfer RNA biogenesis
Transfer RNA biogenesis > Eukaryotic type > tRNA modification factors > Methyltransferases
Transfer RNA biogenesis > Prokaryotic type > tRNA modification factors > Methyltransferases

The ortholog described above: tRNA (adenine37-N6)-methyltransferase
KEGG ortholog K22900
Symbol: TRMO, trmO
EC: 2.1.1.-

Genes in model organisms:
Homo sapiens (human): TRMO
Mus musculus (house mouse): Trmo
Drosophila melanogaster (fruit fly): CG12822
Arabidopsis thaliana (thale cress): AT4G28020
Escherichia coli K-12 MG1655: trmO
Rattus norvegicus (rat): Trmo
Danio rerio (zebrafish): trmo
Oryza sativa japonica (Japanese rice): 4347121
Pseudomonas aeruginosa PAO1: PA3388

Cross-references:
COG: COG1720
GO: 0016430

References:
Kimura S et al. Discovery of the beta-barrel-type RNA methyltransferase responsible for N6-methylation of N6-threonylcarbamoyladenosine in tRNAs. Nucleic Acids Res 42:9350-65 (2014) doi:10.1093/nar/gku618
